SynGO synapse annotation of Ptprn2
Organism: Rattus norvegicus
Type: Gene Ontology causal activity model
Rationale: Figure 5: PTPRN2 is enriched in the docked synaptic vesicle fraction PTPRN2 is a single-pass type I membrane protein 24/10/2017 Pim - Authors note; "Proteins with an iTRAQ ratio of more than 2.5 are considered to be significantly enriched in the docked synaptic vesicle fraction." - Based on the known transmembrane topology of the protein, the "integral component of ... membrane" term was chosen.. Experimental description: Result section, First sentence: To isolate docking complexes from RAT brain, we first prepared synaptosomes and subjected them to limited proteolysis to dissociate pre- and postsynaptic membranes

Annotated activities:
1. activity of Ptprn2 [cell fractionation, mass spectrometry: PMID 23622064]
   occurs in: synaptic vesicle membrane (part of cerebral hemisphere) [PMID 23622064]

Gene products: Ptprn2